Pathway figure: TGF‐B1‐induced fibrogenesis
Paper: Regulatory mechanisms of TGF‐β1‐induced fibrogenesis of human alveolar epithelial cells. Lin Shi, et al. J Cell Mol Med. 2016 Nov;20(11):2183-2193. PMC5082411, F7

Caption: Proposed mechanism of TGF‐β1‐induced fibrogenesis. CTGF, acts as an important downstream effector of TGF‐β1/PI3K signalling pathway, linking TGF‐β1 with ECM production during pulmonary fibrosis. The signal pathway of TGF‐β1/PI3K/CTGF plays an important role in the fibrogenesis of human alveolar epithelial cells, which may be a novel therapeutic approach to prevent and treat pulmonary fibrosis.
